Impact of PERK signalling activation on osteoclastogenesis
PERK signaling pathway in bone metabolism: Friend or foe?. Jiachao Guo, et al. Cell Prolif. 2021 Apr;54(4):e13011. PMC8016635, F3

Impact of PERK signalling activation on osteoclastogenesis. PERK activation‐induced phosphorylated elF2α, Nrf2, DAG, FOXO1 and enhanced activity of CaN play different roles on osteoclast differentiation, respectively. Strongly associated diseases are exhibited. Green squares indicate the expression of the genes

Candidate Homo sapiens genes, from OCR of the figure and alias matching: RAC1, EIF2A, NFATC1, ATF4
